MNXR190774: CDP-Diacylglycerol pyrophostatase (C16:0, C19:0)

Reaction: CMP (MNXM1103302) + 1,2-sn-glycerol 3-phosphate (MNXM5402) = Cdp diacylglycerol (C16:0, C19:0) (MNXM3560) + H2O (WATER)
Not balanced or not checked.
Compounds:
- CMP (MNXM1103302; chebi:60377), C9H12N3O8P, charge -2, SMILES NC1=NC(=O)N([C@@H]2O[C@H](COP(=O)([O-])[O-])[C@@H](O)[C@H]2O)C=C1
- 1,2-sn-glycerol 3-phosphate (MNXM5402; biggM:pa160190)
- Cdp diacylglycerol (C16:0, C19:0) (MNXM3560; biggM:cdpc16c19g)
- H2O (WATER; mnx:WATER), H2O, charge 0, SMILES [H]O[H]

The same reaction in each source database:
- BiGG CDAPPA160190 (CDP-Diacylglycerol pyrophostatase (C16:0, C19:0)): CMP C9H12N3O8P + 2 H+ + 1,2-sn-glycerol 3-phosphate = H2O H2O + Cdp diacylglycerol (C16:0, C19:0)
- ModelSEED rxn10713 (CDP-Diacylglycerol-pyrophostatase--C160--C190; CDAPPA160190; CDP-Diacylglycerol pyrophostatase (C16:0, C19:0)): H2O + cdp diacylglycerol (C16:0, C19:0) = CMP + H+ + 1,2-sn-glycerol 3-phosphate
